Reaction: CO2 + NADP(+) + cis-19-docosanoyl-ACP + ACP + H2O = Malonyl-acyl-carrierprotein- + NADPH + eicosanoyl-ACP
Not balanced or not checked.
Compounds:
- CO2 (MNXM13; chebi:16526), CO2, charge 0, SMILES O=C=O
- NADP(+) (MNXM5; chebi:58349), C21H25N7O17P3, charge -3, SMILES NC(=O)C1=CC=C[N+]([C@@H]2O[C@H](COP(=O)([O-])OP(=O)([O-])OC[C@H]3O[C@@H](N4C=NC5=C4N=CN=C5N)[C@H](OP(=O)([O-])[O-])[C@@H]3O)[C@@H](O)[C@H]2O)=C1
- cis-19-docosanoyl-ACP (MNXM7182; seedM:cpd16911)
- ACP (MNXM740696; seedM:cpd11493)
- H2O (WATER; mnx:WATER), H2O, charge 0, SMILES [H]O[H]
- Malonyl-acyl-carrierprotein- (MNXM731940; seedM:cpd11492)
- NADPH (MNXM738702; chebi:57783), C21H26N7O17P3, charge -4, SMILES NC(=O)C1=CN([C@@H]2O[C@H](COP(=O)([O-])OP(=O)([O-])OC[C@H]3O[C@@H](N4C=NC5=C4N=CN=C5N)[C@H](OP(=O)([O-])[O-])[C@@H]3O)[C@@H](O)[C@H]2O)C=CC1
- eicosanoyl-ACP (MNXM96035; seedM:cpd15930)

The same reaction in each source database:
- ModelSEED: NADPH + H+ + Malonyl-acyl-carrierprotein- + eicosanoyl-ACP = H2O + NADP + CO2 + ACP + cis-19-docosanoyl-ACP

Names: Cis-double-bond-1-for-methoxy-meroacid-1; CDB1MMER1

Source identifiers: ModelSEED rxn13433
MetaNetX MNXR137477
